Igfbp7
Organism: Mus musculus
Protein name: Insulin-like growth factor-binding protein 7

Receptors in cell-cell communication lists:
- Cd93 (Complement component C1q receptor): listed by ConnectomeDB2025; inferred from the human pair; PMID 37333140
- Igf1r (Insulin-like growth factor 1 receptor): listed by ConnectomeDB2025; inferred from the human pair; PMID 23250396
- Lrp1 (Prolow-density lipoprotein receptor-related protein 1): listed by ConnectomeDB2025; inferred from the human pair; PMID 36028175